Possible Homo sapiens genes, matched automatically to the figure's text: RPA3, RPA2, RPA1

Caption: Neural pathways involved in temperature regulation during heat stress. Temperature regulation is mediated by primary somatosensory neurons located in the skin and viscera that transmit afferent information to the brain via the spinal cord. In rodents, dorsal horn neurons project to the dorsal part of the lateral parabrachial nucleus (LPBd) in the brainstem. These neurons, in turn, activate (+) neurons within the median preoptic nucleus (MnPO) of the hypothalamus. Increased activity of warm-sensitive neurons within the MnPO results in greater inhibitory input (−) to the paraventricular hypothalamus (PVH) and medial preoptic area (MPA) that provide tonic excitatory input to the dorsomedial hypothalamus (DMH). Innocuous warming has also been shown to activate ventral lateral preoptic area (vLPO) neurons resulting in greater inhibitory input to the DMH. The greater inhibitory input directed to the DMH results in less excitatory drive to the raphe pallidus area (RPa) of the brainstem that normally sends an excitatory drive to preganglionic neurons controlling cutaneous vasoconstriction (VC) and thermogenesis. The inhibition of this pathway results in a passive increase in skin blood flow (SkBF) and a decrease in heat production. In contrast, the neural pathways mediating heat loss thermoeffector responses in humans remain largely unknown. Brain imaging studies have confirmed that the preoptic area (POA) of the hypothalamus and a juxtafacial area of the brainstem are activated during heat stress and that their activity correlates with sweating. Importantly, temperature regulation during heat stress relies on the activation of specific heat loss thermoeffectors in humans, namely active cutaneous vasodilation (VD) and eccrine sweat production, rather than the withdrawal of cold-defense responses in rodents. It is therefore unclear how the neural pathways for heat-defense responses identified in rodents can be translated to humans. Image created with BioRender.com with permission.
Paper: Human temperature regulation under heat stress in health, disease, and injury. Matthew N. Cramer, et al. Physiol Rev. 2022 Oct 1;102(4):1907-1989. PMC9394784, F4
Pathway figure: Human temperature regulation under heat stress in health, disease, and injury
